Arginase (CAR1, YPL111W, UniProt P00812)

Organism: Saccharomyces cerevisiae S288C
EC: 3.5.3.1
Location: Cytoplasmic
General function: Involved in arginase activity
Specific function: L-arginine + H(2)O = L-ornithine + urea

Pathways:
Glutamate Metabolism (PW002376); Arginine and proline metabolism (ec00330)

Reactions:
L-Arginine + water => Ornithine + Urea

Metabolites:
Urea; Ornithine; L-Arginine; water

Gene Ontology:
Function: hydrolase activity, acting on carbon-nitrogen (but not peptide) bonds, in linear amidines; arginase activity; catalytic activity; binding; ion binding; cation binding; metal ion binding; hydrolase activity; hydrolase activity, acting on carbon-nitrogen (but not peptide) bonds
Process: arginine metabolic process; metabolic process; cellular metabolic process; cellular amino acid and derivative metabolic process; cellular amino acid metabolic process; glutamine family amino acid metabolic process

References:
PMID 6094498, PMID 9169875, PMID 2983306, PMID 1939179, PMID 14562106, PMID 18407956